Kinetic measurements of one enzymatic reaction
Vibrio cholerae: Acid--amino-acid ligases (peptide synthases) (EC 6.3.2), rtxA (Q9KS12), GSN (P06396), ACTA1 (P68135). Source: Glutamyl phosphate is an activated intermediate in actin crosslinking by actin crosslinking domain (ACD) toxin (PMID 23029200).
  forward direction; rate law Michaelis-Menten; recombinant; pH 7.5, 24 °C; concentration(GTP) 0 to 0.001 M, concentration(Gelsoline) 0.00012 M, Km(GTP) 4.99e-05 ± 5.9e-06 M, concentration(Actin) 0.0001 M, kcat 0.4433 ± 0.045 s^-1

Reaction: GTP + 2 Actin <-> Phosphate + GDP + Actin dimer (SABIO-RK)
MetaNetX Reaction: MNXR172089